A compound

[Properties]
- Formula: C33H54O8
- Exact mass: 578.3819
- Mol weight: 578.7771

[Classification]
- Phytochemical compounds > Terpenoids > Steroids > Spirostan

The compound described above: Timosaponin A-I
KEGG compound C17074

[Cross-references]
- PubChem: 96023552
- ChEBI: 80909
